# Tuvusertib (USAN/INN)
KEGG drug D12882

Properties
Formula: C16H12F2N8O
Exact mass: 370.1102
Mol weight: 370.32

Efficacy
Antineoplastic, Serine/threonine kinase inhibitor

Targets
ATR

Pathways of the targets
Cell cycle (hsa04110)
p53 signaling pathway (hsa04115)
Cellular senescence (hsa04218)

Classification
Target-based classification of drugs > Protein kinases > Serine/threonine kinases > Other > ATR

Cross-references
CAS: 1613200-51-3
PubChem: 497621295
